A drug

[Properties]
- Formula: C23H24FN6O9P. 6H2O. 2Na
- Exact mass: 732.1756
- Mol weight: 732.51

[Efficacy]
- Antineoplastic, Immunomodulator, Tyrosin kinase inhibitor

[Diseases]
- Immune thrombocytopenia

[Targets]
- SYK

[Pathways of the targets]
- NF-kappa B signaling pathway (hsa04064)
- Platelet activation (hsa04611)
- B cell receptor signaling pathway (hsa04662)

[Metabolism]
- Enzyme: CYP3A4

[Interactions]
- CYP inhibition: CYP3A
- Transporter inhibition: ABCB1, ABCG2

[Class]
- Antineoplastic
- DG01918  Tyrosine kinase inhibitor
- Metabolizing enzyme substrate
- DG01633  CYP3A/CYP3A4 substrate
- DG02913  CYP3A4 substrate
- Metabolizing enzyme inhibitor
- DG02852  CYP3A/CYP3A4 inhibitor
- Transporter inhibitor
- DG01622  ABCB1 inhibitor
- DG02862  ABCG2 inhibitor

Name of this drug: Fostamatinib disodium (USAN)
KEGG drug D09348
Also called: Fostamatinib sodium hydrate (JAN); Fostamatinib disodium hexahydrate; Tavalisse (TN)

[Classification]
- Anatomical Therapeutic Chemical (ATC) classification > B BLOOD AND BLOOD FORMING ORGANS > B02 ANTIHEMORRHAGICS > B02B VITAMIN K AND OTHER HEMOSTATICS > B02BX Other systemic hemostatics > B02BX09 Fostamatinib
- USP drug classification > Blood Products and Modifiers > Platelet Modifying Agents > Platelet Modifying Agents, Other > Fostamatinib
- Therapeutic category of drugs in Japan > 3  Agents affecting metabolism > 39  Other agents affecting metabolism > 399  Miscellaneous > 3999  Others
- Drug groups > Antineoplastic > DG01918  Tyrosine kinase inhibitor > DG01419  Fostamatinib
- Drug groups > Metabolizing enzyme substrate > DG01633  CYP3A/CYP3A4 substrate > DG02913  CYP3A4 substrate > DG01419  Fostamatinib
- Drug groups > Metabolizing enzyme inhibitor > DG02852  CYP3A/CYP3A4 inhibitor > DG01419  Fostamatinib
- Drug groups > Transporter inhibitor > DG01622  ABCB1 inhibitor > DG01419  Fostamatinib
- Drug groups > Transporter inhibitor > DG02862  ABCG2 inhibitor > DG01419  Fostamatinib
- Target-based classification of drugs > Protein kinases > Non-receptor tyrosine kinases > SYK family > SYK
- New drug approvals in the USA [br08319.html] > New molecular entities and new therapeutic biological products
- New drug approvals in Europe [br08329.html] > European public assessment reports (EPAR) authorised medicine
- New drug approvals in Japan [br08318.html] > Drugs with new active ingredients
- New drug approvals in the USA, Europe and Japan [br08328.html] > Approval dates by FDA, EMA and PMDA
- Drug metabolizing enzymes and transporters [br08309.html] > Drug metabolizing enzymes
- Drug metabolizing enzymes and transporters [br08309.html] > Drug transporters

[Comment]
- Treatment of rheumatoid arthritis, immune thrombocytopenic purpura, and B-cell lymphoma
- Therapeutic category: 3999
- ATC code: B02BX09
- Chemical structure group: DG01419
- Product (DG01419): D09348<JP/US>

[Cross-references]
- CAS: 914295-16-2
- PubChem: 96026028
- LigandBox: D09348
